RHEA:36147: acetyl-CoA-benzylalcohol acetyltransferase

Enzyme classification: EC 2.3.1.224, acetyl-CoA-benzylalcohol acetyltransferase
Equation: benzyl alcohol + acetyl-CoA = benzyl acetate + CoA
Left side:
- benzyl alcohol: CHEBI:17987; formula C7H8O, charge 0; SMILES OCc1ccccc1
- acetyl-CoA [acetyl-CoA(4−)]: CHEBI:57288; formula C23H34N7O17P3S, charge -4; SMILES CC(=O)SCCNC(=O)CCNC(=O)[C@H](O)C(C)(C)COP(=O)([O-])OP(=O)([O-])OC[C@H]1O[C@@H](n2cnc3c(N)ncnc32)[C@H](O)[C@@H]1OP(=O)([O-])[O-]
Right side:
- benzyl acetate: CHEBI:52051; formula C9H10O2, charge 0; SMILES CC(=O)OCc1ccccc1
- CoA [coenzyme A(4−)]: CHEBI:57287; formula C21H32N7O16P3S, charge -4; SMILES CC(C)(COP(=O)([O-])OP(=O)([O-])OC[C@H]1O[C@@H](n2cnc3c(N)ncnc32)[C@H](O)[C@@H]1OP(=O)([O-])[O-])[C@@H](O)C(=O)NCCC(=O)NCCS
Reaction SMILES (left to right): OCC1=CC=CC=C1.CC(=O)SCCNC(=O)CCNC(=O)[C@H](O)C(C)(C)COP(=O)([O-])OP(=O)([O-])OC[C@H]1O[C@@H](N2C=NC3=C2N=CN=C3N)[C@H](O)[C@@H]1OP(=O)([O-])[O-]>>CC(=O)OCC1=CC=CC=C1.CC(C)(COP(=O)([O-])OP(=O)([O-])OC[C@H]1O[C@@H](N2C=NC3=C2N=CN=C3N)[C@H](O)[C@@H]1OP(=O)([O-])[O-])[C@@H](O)C(=O)NCCC(=O)NCCS
Status: approved, chemically balanced.
Gene Ontology function: GO:0102720 acetyl-coenzyme A:acetyl alcohol acetyltransferase activity
Cross-references: MetaCyc RXN-6762; KEGG R10473

Enzymes curated in Swiss-Prot (3 proteins, 2 organisms):
- Clarkia breweri (Fairy fans) (Eucharidium breweri): BEAT, Acetyl-CoA-benzylalcohol acetyltransferase (O64988); BEAT, Acetyl-CoA-benzylalcohol acetyltransferase (Q9SPU3; experimental; PMID:10588064)
- Petunia hybrida (Petunia): BEBT1, Benzyl alcohol O-benzoyltransferase (Q6E593; physiological direction left-to-right; experimental; PMID:15286288)

Literature: PMID:15286288, PMID:10588064, PMID:9628024
